Organism: Streptococcus agalactiae 2603V/R
Source: RegPrecise 3
Regulator type: Transcription factor
Regulation mode: repressor
Size: 1 genes in 1 operons
Method: comparative genomics reconstruction; positions are relative to the first gene's start codon

Regulated operons:
Operon niaX
  Site: TACAGGTGTCTTTACACCTGTA at -58 (score 6.4)
  niaX (SAG1602): Substrate-specific component NiaX of predicted niacin ECF transporter

Regulon: NiaR regulon
Biological process: NAD biosynthesis
Effector: Niacin
Regulator family: NiaR
Regulator locus tag: SAG1603
Regulog: NiaR - Streptococcaceae
